hydroperoxyisophosphamide
Rattus norvegicus, Comparative Toxicogenomics Database, MeSH C012353

Hydroperoxyisophosphamide results in increased activity of protein:
- Casp8, Casp9 (PMID 11723234)

Effects on cell and tissue processes:
- BCL2 inhibits the reaction [hydroperoxyisophosphamide results in increased apoptotic process], in Neuroglia, Cell Line, Tumor (PMID 11723234)
- hydroperoxyisophosphamide results in increased apoptotic process, in Neuroglia, Cell Line, Tumor (PMID 11723234)
